# Preguanitoxin
KEGG compound C23191

## Properties
* Formula: C6H14N4
* Exact mass: 142.1218
* Mol weight: 142.20

## Pathways
* Biosynthesis of various other secondary metabolites (map00997)
* Metabolic pathways (map01100)
* Biosynthesis of secondary metabolites (map01110)

## Modules
* Guanitoxin biosynthesis, arginine => guanitoxin (M01067)

## Cross-references
* PubChem: 530846638
